N-[(5Z,8Z,11Z,14Z)-eicosatetraenoyl]-serotonin (cpd37391) in ModelSEED biochemistry

formula C30H42N2O2, charge 0; SMILES CCCCC/C=C\C/C=C\C/C=C\C/C=C\CCCC(=O)NCCc1c[nH]c2ccc(O)cc12; InChIKey QJDNHGXNNRLIGA-DOFZRALJSA-N

Synonyms: (5Z,8Z,11Z,14Z)-N-[2-(5-hydroxy-1H-indol-3-yl)ethyl]icosa-5,8,11,14-tetraenamide; AA-5HT; Arachidonoyl serotonin; Arachinonoyl 5HT; N-[(5Z,8Z,11Z,14Z)-icosatetraenoyl]serotonin; N-[2-(5-hydroxy-1H-indol-3-yl)ethyl]-(5Z,8Z,11Z,14Z)-eicosatetraenamide; N-arachidonoyl-5-hydroxytryptamine; arachidonoylserotonin

ChEBI 132255

Formed in:
- Serotonin + Arachidonyl-CoA <=> CoA + H+ + N-[(5Z,8Z,11Z,14Z)-eicosatetraenoyl]-serotonin (rxn53142)
Consumed in:
- O2 + N-[(5Z,8Z,11Z,14Z)-eicosatetraenoyl]-serotonin + reduced [NADPH--hemoprotein reductase] <=> H2O + H+ + 2-oxo-N-[(5Z,8Z,11Z,14Z)-eicosatetraenoyl]-serotonin + oxidized [NADPH--hemoprotein reductase] (rxn52931)